MNXR152703: 5'-deoxyadenosine nuclosidase

Reaction: 5'-deoxyadenosine + H2O = adenine + 5'-deoxyribose
Mass and charge balanced.
Compounds:
- 5'-deoxyadenosine (MNXM1103313; chebi:17319), C10H13N5O3, charge 0, SMILES C[C@H]1O[C@@H](N2C=NC3=C2N=CN=C3N)[C@H](O)[C@@H]1O
- H2O (WATER; mnx:WATER), H2O, charge 0, SMILES [H]O[H]
- adenine (MNXM168; chebi:16708), C5H5N5, charge 0, SMILES NC1=C2N=CNC2=NC=N1
- 5'-deoxyribose (MNXM736134; biggM:5drib), C5H10O4, charge 0, SMILES C[C@H]1O[C@@H](O)C(O)[C@@H]1O

The same reaction in each source database:
- BiGG 5DOAN (5'-deoxyadenosine nuclosidase): 5'-deoxyribose + Adenine = 5'-Deoxyadenosine + H2O H2O
